# leukocyte elastase inhibitor
KEGG ortholog K23425
Symbol: SERPINB1

[Genes in model organisms]
* Homo sapiens (human): SERPINB1
* Mus musculus (house mouse): Serpinb1b, Serpinb1c, Serpinb1a
* Rattus norvegicus (rat): Serpinb1a, Serpinb1b
